Pathway: (R)-pantothenate biosynthesis
Organism: Oceanobacillus iheyensis (strain DSM 14371 / CIP 107618 / JCM 11309 / KCTC 3954 / HTE831)

Class: Cofactor biosynthesis

Sub-pathway: (R)-pantoate from 3-methyl-2-oxobutanoate
Step 1 of 2: 3-methyl-2-oxobutanoate hydroxymethyltransferase, gene panB (OB3274), UniProt Q8ELF4, EC 2.1.2.11
  (6R)-5,10-methylene-5,6,7,8-tetrahydrofolate + 3-methyl-2-oxobutanoate + H2O = 2-dehydropantoate + (6S)-5,6,7,8-tetrahydrofolate [RHEA:11824]
  Cofactors: Mg(2+)
  Location: Cytoplasm
  Function: Catalyzes the reversible reaction in which hydroxymethyl group from 5,10-methylenetetrahydrofolate is transferred onto alpha-ketoisovalerate to form ketopantoate.
  Evidence for the pathway: by sequence model

Sub-pathway: beta-alanine from L-aspartate
Step 1 of 1: Aspartate 1-decarboxylase, gene panD (OB1763), UniProt Q8EQD8, EC 4.1.1.11
  L-aspartate + H(+) = beta-alanine + CO2 [RHEA:19497]
  Cofactors: pyruvate
  Location: Cytoplasm
  Function: Catalyzes the pyruvoyl-dependent decarboxylation of aspartate to produce beta-alanine.
  Evidence for the pathway: by sequence model

Sub-pathway: (R)-pantothenate from (R)-pantoate and beta-alanine
Step 1 of 1: Pantothenate synthetase, gene panC (OB3275), UniProt Q8CX59, EC 6.3.2.1
  (R)-pantoate + beta-alanine + ATP = (R)-pantothenate + AMP + diphosphate + H(+) [RHEA:10912]
  Location: Cytoplasm
  Function: Catalyzes the condensation of pantoate with beta-alanine in an ATP-dependent reaction via a pantoyl-adenylate intermediate.
  Evidence for the pathway: by sequence model
